ani2
Schizosaccharomyces pombe, Gene Ontology annotations (PomBase)

Regulator gene: SPAC27F1.06c, FKBP-type peptidyl-prolyl cis-trans isomerase

Targets (1):
- cnp1 (SPBC1105.17), centromere-specific histone H3 CENP-A: target of peptidyl-prolyl cis-trans isomerase activity, experiment, PMID 29194511
